Target: endoplasmic reticulum to nucleus signaling 1
Class: enzyme
Family: IRE family
Genes: human ERN1; mouse Ern1; rat Ern1

Ligands:
compound 34 [PMID: 24749861] (inhibitor, inhibition; pIC50 7.3; human; PMID 24749861)